MNXR154941: Transport of Lithocholate, Active Transport

Reaction: H(+) (MNXM1) [side 1] + ADP (MNXM40333) [side 1] + lithocholate (MNXM741060) [side 2] + phosphate (MNXM9) [side 1] = ATP (MNXM3) [side 1] + lithocholate (MNXM741060) [side 1] + H2O (WATER) [side 1]
Mass and charge balanced. Transport between compartments.
Compounds:
- H(+) (MNXM1; mnx:PROTON), H, charge 1, SMILES [H+]
- ADP (MNXM40333; chebi:456216), C10H12N5O10P2, charge -3, SMILES NC1=NC=NC2=C1N=CN2[C@@H]1O[C@H](COP(=O)([O-])OP(=O)([O-])[O-])[C@@H](O)[C@H]1O
- lithocholate (MNXM741060; chebi:29744), C24H39O3, charge -1, SMILES C[C@H](CCC(=O)[O-])[C@H]1CC[C@H]2[C@@H]3CC[C@@H]4C[C@H](O)CC[C@]4(C)[C@H]3CC[C@]12C
- phosphate (MNXM9; chebi:43474), HO4P, charge -2, SMILES [H]OP(=O)([O-])[O-]
- ATP (MNXM3; chebi:30616), C10H12N5O13P3, charge -4, SMILES NC1=NC=NC2=C1N=CN2[C@@H]1O[C@H](COP(=O)([O-])OP(=O)([O-])OP(=O)([O-])[O-])[C@@H](O)[C@H]1O
- H2O (WATER; mnx:WATER), H2O, charge 0, SMILES [H]O[H]

The same reaction in each source database:
- BiGG C03990ATP (Transport of Lithocholate, Active Transport): ADP C10H12N5O10P2 [cytosol] + H+ [cytosol] + Phosphate [cytosol] + Lithocholate [extracellular] = ATP C10H12N5O13P3 [cytosol] + H2O H2O [cytosol] + Lithocholate [cytosol]
- VMH C03990ATP: Water [cytosol] + ATP [cytosol] + lithocholate [cytosol] => h [cytosol] + ADP [cytosol] + hydrogenphosphate [cytosol] + lithocholate [extracellular]
